MNXR165174: reaction in the MetaNetX namespace

Reaction: H(+) (MNXM1) + NADPH (MNXM738702) + (E)-4-hydroxy-6-(styryl)pyran-2-one (MNXM819574) = NADP(+) (MNXM5) + (E)-5,6-dihydro-4-hydroxy-6-(styryl)pyran-2-one (MNXM819575)
Mass and charge balanced.
Compounds:
- H(+) (MNXM1; mnx:PROTON), H, charge 1, SMILES [H+]
- NADPH (MNXM738702; chebi:57783), C21H26N7O17P3, charge -4, SMILES NC(=O)C1=CN([C@@H]2O[C@H](COP(=O)([O-])OP(=O)([O-])OC[C@H]3O[C@@H](N4C=NC5=C4N=CN=C5N)[C@H](OP(=O)([O-])[O-])[C@@H]3O)[C@@H](O)[C@H]2O)C=CC1
- (E)-4-hydroxy-6-(styryl)pyran-2-one (MNXM819574; metacycM:CPD-22601), C13H10O3, charge 0, SMILES O=C1C=C(O)C=C(/C=C/C2=CC=CC=C2)O1
- NADP(+) (MNXM5; chebi:58349), C21H25N7O17P3, charge -3, SMILES NC(=O)C1=CC=C[N+]([C@@H]2O[C@H](COP(=O)([O-])OP(=O)([O-])OC[C@H]3O[C@@H](N4C=NC5=C4N=CN=C5N)[C@H](OP(=O)([O-])[O-])[C@@H]3O)[C@@H](O)[C@H]2O)=C1
- (E)-5,6-dihydro-4-hydroxy-6-(styryl)pyran-2-one (MNXM819575; metacycM:CPD-22602), C13H12O3, charge 0, SMILES O=C1C=C(O)C[C@H](/C=C/C2=CC=CC=C2)O1
EC numbers: 1.3.1.M26

The same reaction in each source database:
- MetaCyc RXN-20965: (E)-5,6-dihydro-4-hydroxy-6-(styryl)pyran-2-one + NADP+ <= (E)-4-hydroxy-6-(styryl)pyran-2-one + NADPH + H+
